Methylglyoxal degradation in Macaca fascicularis (Crab-eating macaque) (Cynomolgus monkey)

Class: Secondary metabolite metabolism

Sub-pathway: (R)-lactate from methylglyoxal
Step 1 of 2: Lactoylglutathione lyase, gene GLO1, UniProt Q4R5F2, EC 4.4.1.5
  methylglyoxal + glutathione => (R)-S-lactoylglutathione [RHEA:19069]
  Cofactors: Zn(2+)
  Function: Catalyzes the conversion of hemimercaptal, formed from methylglyoxal and glutathione, to S-lactoylglutathione (By similarity). Involved in the regulation of TNF-induced transcriptional activity of NF-kappa-B (By similarity). Required for normal osteoclastogenesis (By similarity).
Step 2 of 2: Hydroxyacylglutathione hydrolase, mitochondrial, gene HAGH, UniProt Q4R6C1, EC 3.1.2.6
  an S-(2-hydroxyacyl)glutathione + H2O => a 2-hydroxy carboxylate + glutathione + H(+) [RHEA:21864]
  (R)-S-lactoylglutathione + H2O => (R)-lactate + glutathione + H(+) [RHEA:25245]
  Cofactors: Zn(2+)
  Location: [Isoform 1]: Mitochondrion matrix. [Isoform 2]: Cytoplasm
